# cyclohexane-1,2-dione hydrolase
EC 3.7.1.11
Class: Hydrolases > Acting on carbon-carbon bonds > In ketonic substances
Systematic name: cyclohexane-1,2-dione acylhydrolase (ring-opening)
Also called: cyclohexane-1,2-dione acylhydrolase (decyclizing)

[Reaction]
- cyclohexane-1,2-dione + H2O = 6-oxohexanoate

[Reactions in KEGG]
- Adipate semialdehyde <=> Cyclohexane-1,2-dione + H2O (R05100)

[Substrates]
- cyclohexane-1,2-dione; H2O

[Products]
- 6-oxohexanoate

[Pathways]
- Caprolactam degradation (map00930)
- Microbial metabolism in diverse environments (map01120)

[Comment]
- Highly specific; does not act on cyclohexanone or cyclohexane-1,3-dione as substrate.

[History]
- EC 3.7.1.11 created 2009

[References]
- Harder J. Anaerobic degradation of cyclohexane-1,2-diol by a new Azoarcus species. Arch Microbiol 168:199-204 (1997)
- Fraas S et al. Cyclohexane-1,2-dione hydrolase: A new tool to degrade alicyclic compounds. J Mol Catalysis B: Enzymatic 61:47-49 (2009)
